sacPA-ywdA
Bacillus subtilis 168, DBTBS 4.1

Genes
Genes Synonyms Direction Genome position Function COG ID
sacP ipa-49d - 3903646..3905031 COG1263G
sacA ipa-50d - 3902210..3903649 COG1621G
ywdA ipa-51d - 3901868..3902116

 

Operon evidence: Genome analysis
Reference: Fouet A, et al. (1986), Debarbouille M, et al. (1990), Arnaud M, et al. (1992), Aymerich S & Steinmetz M (1992)
Comments: In-vitro transcription experiments showed that transcription terminates at the stem-loop structure upstream of sacP; transcriptional termination is alleviated in the presence of sucrose by SacT (and to a lesser degree SacY) binding to the ribonucleic antiterminator (RAT) sequence.

Promoters

Binding factor Regulation Location Absolute position Binding seq.(cis-element) Experimental evidence
SacT Positive +21:+63 3905117..3905159 ATAAGCGGGATTGTGACTGGTAAAGCAGGCAAGACCTAAAATT Lepesant JA, et al. (1976): Microbiology-1976, edited by David Schlessinger; pages 58-69: DB, sucrase activity
Debarbouille M, et al. (1990): DB HM, sucrase activity
Arnaud M, et al. (1992): SDM RG DB
Arnaud M, et al. (1996): GS, in-vitro transcription
SacY Positive +21:+63 3905117..3905159 ATAAGCGGGATTGTGACTGGTAAAGCAGGCAAGACCTAAAATT Lepesant JA, et al. (1976): Microbiology-1976, edited by David Schlessinger; pages 58-69: DB, sucrase activity
Arnaud M, et al. (1996): GS, in-vitro transcription
SigA Promoter -38:+13 3905167..3905217 AAAAATAGTTGACGAAAACGCTATCATGATTTATGATGAAAGCGTATTCTT Arnaud M, et al. (1996): RO

Terminator

Terminator sequence Absolute position Position from stop codon Free energy [kcal/mol] Downstream of
CAAGACCTAAAATTTGCGTAAATGAAAAAGGATCGCTGTGTCCTTTATTCGTTGGCGAATTTTAGGTCTTTTTT
            >>>>>>>>>>>>>>>>>>>>>      <<<<<<<<<<<<<<<<<<<<
3905072..3905118
-1472..-1426
-18.8
sacP
ACAGGCTGCCGATGGGATCGGCAGTTTTTTCTGTGAAAA
     >>>>>>>>   <<<<<<<<
3901844..3901862
6..24
-13.4
ywdA
